RHEA:17853: L-sorbose oxidase

Enzyme classification: EC 1.1.3.11, L-sorbose oxidase
Equation: keto-L-sorbose + O2 = 5-dehydro-D-fructose + H2O2
Participants:
- keto-L-sorbose: CHEBI:13172; formula C6H12O6, charge 0; SMILES O=C(CO)[C@@H](O)[C@H](O)[C@@H](O)CO
- O2 [dioxygen]: CHEBI:15379; formula O2, charge 0; SMILES O=O
- 5-dehydro-D-fructose: CHEBI:17011; formula C6H10O6, charge 0; SMILES O=C(CO)[C@@H](O)[C@H](O)C(=O)CO
- H2O2 [hydrogen peroxide]: CHEBI:16240; formula H2O2, charge 0; SMILES OO
Reaction SMILES (left to right): O=C(CO)[C@@H](O)[C@H](O)[C@@H](O)CO.O=O>>O=C(CO)[C@@H](O)[C@H](O)C(=O)CO.[H]OO[H]
Status: approved, chemically balanced.
Gene Ontology function: GO:0050035 L-sorbose oxidase activity
Cross-references: MetaCyc L-SORBOSE-OXIDASE-RXN; KEGG R01695

Literature: PMID:5586487
